Text mining of the figure suggests these Homo sapiens genes: IFNA1, TLR3, IRF7, IFNAR1, IFNAR2

Caption: We tested the hypothesis that neutralizing auto-Abs against type I IFNs may underlie critical COVID-19 by impairing the binding of type I IFNs to their receptor and the activation of the downstream responsive pathway. Neutralizing auto-Abs are represented in red, and type I IFNs are represented in blue. In these patients, adaptive autoimmunity impairs innate and intrinsic antiviral immunity. ISGs, IFN-stimulated genes; TLR, Toll-like receptor; IFNAR, IFN-α/β receptor; pSTAT, phosphorylated signal transducers and activators of transcription; IRF, interferon regulatory factor.
Paper: Autoantibodies against type I IFNs in patients with life-threatening COVID-19. Paul Bastard, et al. Science. 2020 Oct 23;370(6515):eabd4585. PMC7857397
Pathway figure: Neutralizing auto-Abs to type I IFNs underlie life-threatening COVID-19 pneumonia
